Relations of Homo sapiens TMT1B in Comparative Toxicogenomics Database, through Pathway Commons
Pathway Commons computed the links between genes from records about chemicals. Many just mean that two genes share a chemical or a treatment in the cited papers.

TMT1B has its expression controlled by NOG [PMID 27188386]; PPARA [PMID 19710929]; TGFB1 [PMID 30165855].
TMT1B is affected by 17beta-estradiol [PMID 30165855, 31614463]; 2,2',4,4'-Tetrabromodiphenyl ether [PMID 23146750]; 2,3,7,8-tetrachlorodibenzodioxine [PMID 21998131]; N(alpha)-methyl-L-tryptophan [PMID 31054353]; S-(1,2-dichlorovinyl)-L-cysteine [PMID 35811015]; belinostat [PMID 27188386]; benzo[a]pyrene [PMID 27901495]; bis(2-ethylhexyl) phthalate [PMID 31163220]; cisplatin [PMID 27392435]; cyclosporin A [PMID 20106945, 25562108, 27989131]; dorsomorphin [PMID 27188386]; entinostat [PMID 27188386]; hydroquinone [PMID 29221148]; iron dichloride [PMID 35984750]; leflunomide [PMID 28988120]; p-chloromercuribenzoic acid [PMID 26272509, 27188386]; pirinixic acid [PMID 19710929]; quercetin [PMID 21632981]; silicon dioxide [PMID 25895662]; sodium arsenite [PMID 34032870]; temozolomide [PMID 31758290]; triclosan [PMID 30510588]; valproic acid [PMID 28001369].